Source: MetaCyc pathway diagram

Processes:
1. phosphoenolpyruvate + UDP-N-acetyl-α-D-glucosamine => UDP-N-acetyl-α-D-glucosamine-enolpyruvate + phosphate
   catalysed by: MurA (inhibited by fosfomycin); MurA; MurZ (inhibited by fosfomycin); MurA (inhibited by UDP-N-acetyl-α-D-glucosamine 3'-phosphate, bromoacetate, fosfomycin, UDP-N-acetyl-α-D-muramate)
2. H+ + UDP-N-acetyl-α-D-glucosamine-enolpyruvate + NADPH => NADP+ + UDP-N-acetyl-α-D-muramate
   catalysed by: MurB
3. UDP-N-acetyl-α-D-muramate + ala + ATP => ADP + UDP-N-acetyl-α-D-muramoyl-L-alanine + phosphate + H+
   catalysed by: MurC; MurC (needs or is activated by Mg2+, Mn2+) (inhibited by 3-chloro-L-alanine, 3-nitrilo-L-alanine, β-fluoro-L-alanine)
4. glu <=> D-glt
   catalysed by: MurI; MurI (inhibited by 3-chloro-D-alanine); MurI (needs or is activated by UDP-N-acetyl-α-D-muramoyl-L-alanine)
5. UDP-N-acetyl-α-D-muramoyl-L-alanine + ATP + D-glt => H+ + UDP-N-acetyl-α-D-muramoyl-L-alanyl-D-glutamate + ADP + phosphate
   catalysed by: MurD (needs or is activated by K+, Mg2+) (inhibited by phosphate, DDP-N-acetylmuramoyl-L-alanyl-D-glutamate, UDP-N-acetyl-α-D-muramoyl-L-alanyl-D-glutamate); MurD; MurD (needs or is activated by Co2+, Mg2+, Mn2+)
6. meso-diaminopimelate + UDP-N-acetyl-α-D-muramoyl-L-alanyl-D-glutamate + ATP => phosphate + H+ + UDP-N-acetyl-α-D-muramoyl-L-alanyl-γ-D-glutamyl-meso-2,6-diaminopimelate + ADP
   catalysed by: MurE; MurE (needs or is activated by phosphate, K+) (inhibited by N-acetylmuramate(alpha-methyl)-L-alanyl-D-glutamate, N-acetylmuramate(beta-methyl)-L-alanyl-D-glutamate, UDP, 1-phospho-N-acetylmuramoyl-L-alanyl-D-glutamate, UDP-N-acetyl-α-D-muramoyl-L-alanyl-γ-D-glutamyl-meso-2,6-diaminopimelate, UDP-N-acetyl-α-D-muramate, UDP-N-acetyl-α-D-glucosamine, UDP-N-acetyl-α-D-muramoyl-L-alanine)
7. ATP + 2 D-ala => ADP + D-alanyl-D-alanine + phosphate + H+
   catalysed by: Ddl (inhibited by D-cycloserine); Ddl (needs or is activated by K+) (inhibited by D-cycloserine); DdlB (inhibited by D-cycloserine, D-alanyl-D-alanine, an aminoalkylphosphinate); DdlA (inhibited by D-alanyl-D-alanine, D-cycloserine, an aminoalkylphosphinate)
8. UDP-N-acetyl-α-D-muramoyl-L-alanyl-γ-D-glutamyl-meso-2,6-diaminopimelate + ATP + D-alanyl-D-alanine => UDP-N-acetyl-α-D-muramoyl-L-alanyl-γ-D-glutamyl-meso-2,6-diaminopimeloyl-D-alanyl-D-alanine + H+ + ADP + phosphate
   catalysed by: MurF (inhibited by a UDP-N-acetylmuramoyl-pentapeptide, a DDP-N-acetylmuramoyl-pentapeptide); MurF

Pathway name: UDP-N-acetylmuramoyl-pentapeptide biosynthesis I (meso-diaminopimelate containing)

Identifier: PWY-6387
